CEP76
Organism: Homo sapiens
Identifier: Q8TAP6
Protein name: Centrosomal protein of 76 kDa

Regulation collected from pathway and interaction resources:
1. CCNA2+CDK2 complex inhibits CEP76 [SIGNOR; PMID 27065328]
2. CDK2 (Cyclin-dependent kinase 2) acts on CEP76 [PhosphoSite, RLIMS-P, SIGNOR, iPTMnet; PMID 27065328]
3. MYC (Myc proto-oncogene protein) activates CEP76 [SPIKE; PMID 17093053]
4. Phosphorylation at Ser83 by CDK2 [PhosphoSite, RLIMS-P, SIGNOR; PMID 27065328]; CCNA2 [PhosphoSite, RLIMS-P, SIGNOR; PMID 27065328]
5. Binding partners, no direction known: AKAP7 [HuRI, IntAct; PMID 25416956, 32296183]; AKAP7 [HuRI, IntAct; PMID 25416956, 32296183]; AKT1 [HINT, HuRI, IntAct; PMID 27229929, 32296183, 35512704]; BANP [HINT, HuRI; PMID 26871637]; CABP5 [HuRI, IntAct; PMID 25416956, 29892012, 31515488, 32296183]; CCNK [HPRD, SPIKE; PMID 16189514, 17145710]; CCP110 [HINT, Wang; PMID 21620453, 22441691, 24421332]; CEP290 [HINT, Wang; PMID 21620453, 22441691, 24421332, 26638075]; COIL [HPRD, SPIKE; PMID 16713569, 17145710]; CRYBA4 [HINT, IntAct; PMID 25910212, 25416956, 31515488]; DCTD [HPRD, SPIKE; PMID 16189514, 17145710]; FAM90A1 [HuRI, IntAct; PMID 25416956, 32296183]; GFAP [HPRD, SPIKE; PMID 16189514, 17145710]; HSF2 [HuRI, IntAct; PMID 32296183]; HSPB7 [HuRI, IntAct; PMID 25416956, 32296183]; KIAA1143 [HuRI, IntAct; PMID 21516116, 25416956, 32296183]; KIFBP [HPRD, SPIKE; PMID 16189514, 17145710]; MAGEA11 [HPRD, SPIKE; PMID 16189514, 17145710]; NHLRC2 [HuRI, IntAct; PMID 25416956]; PAICS [HPRD, SPIKE; PMID 16189514, 17145710]; PARD6B [HuRI, IntAct; PMID 25416956, 32296183]; PIN1 [HuRI, IntAct; PMID 25416956, 32296183]; RNF128 [HuRI, IntAct; PMID 25416956, 32296183]; RPL9P7 [HINT, HuRI, IntAct; PMID 33961781, 25416956, 32296183]; SALL2 [HPRD, IntAct, SPIKE; PMID 16189514, 25416956, 17145710]; THRA [HuRI, IntAct; PMID 21516116, 32296183]; TTC21A [HuRI, IntAct; PMID 25416956, 32296183]; ZBTB24 [HuRI, IntAct; PMID 25416956, 32296183]

Intercellular roles and location: intracellular